One subsystem of Chang2011_MetabolicNetworkReconstruction_ChlamydomonasReinhardtii (BioModels MODEL1106200000), a genome-scale metabolic model of Chlamydomonas reinhardtii: 23 reactions and 15 genes.

1. alpha-carotene hydroxylase (zeinoxanthin forming), EC 1.14.99
   alpha-Carotene + H+ + NADPH + O2 -> H2O + NADP+ + Zeinoxanthin  (thylakoid Lumen)
   Genes: CRv4_Au5.s17.g7679.t1 or CRv4_Au5.s2.g9059.t1

2. zeinoxanthin hydroxylase, EC 1.14.99.45
   H+ + NADPH + O2 + Zeinoxanthin -> H2O + Lutein + NADP+  (thylakoid Lumen)
   Genes: CRv4_Au5.s1.g1522.t1 or CRv4_Au5.s1.g2309.t1 or CRv4_Au5.s15.g5977.t1 or CRv4_Au5.s8.g14924.t1

3. lutein hydroxylase
   H+ + Lutein + NADPH + O2 <-> H2O + Loroxanthin + NADP+  (thylakoid Lumen)

4. alpha-carotene hydroxylase (alpha-cryptoxanthin forming), EC 1.14.99
   alpha-Carotene + H+ + NADPH + O2 -> alpha-Cryptoxanthin + H2O + NADP+  (thylakoid Lumen)
   Genes: CRv4_Au5.s1.g1522.t1 or CRv4_Au5.s1.g2309.t1 or CRv4_Au5.s15.g5977.t1 or CRv4_Au5.s8.g14924.t1

5. cryptoxanthin hydroxylase, EC 1.14.99.45
   alpha-Cryptoxanthin + H+ + NADPH + O2 -> H2O + Lutein + NADP+  (thylakoid Lumen)

6. lycopene cyclase (beta-carotene producing), EC 5.5.1.19
   gamma-Carotene <-> beta-Carotene  (thylakoid Lumen)
   Genes: CRv4_Au5.s41.g11880.t1

7. beta-carotene hydroxylase
   beta-Carotene + H+ + NADPH + O2 <-> beta-Cryptoxanthin + H2O + NADP+  (thylakoid Lumen)
   Genes: CRv4_Au5.s17.g7679.t1 or CRv4_Au5.s2.g9059.t1

8. beta-Cryptoxanthin hydroxylase
   beta-Cryptoxanthin + H+ + NADPH + O2 <-> H2O + NADP+ + Zeaxanthin  (thylakoid Lumen)
   Genes: CRv4_Au5.s17.g7679.t1 or CRv4_Au5.s2.g9059.t1

9. antheraxanthin:ascorbate oxidoreductase, EC 1.23.5.1
   Antheraxanthin + Ascorbate <-> Dehydroascorbate + H2O + Zeaxanthin  (thylakoid Lumen)
   Genes: CRv4_Au5.s2.g9254.t1

10. violaxanthin:ascorbate oxidoreductase, EC 1.23.5.1
   Ascorbate + Violaxanthin <-> Antheraxanthin + Dehydroascorbate + H2O  (thylakoid Lumen)
   Genes: CRv4_Au5.s2.g9254.t1

11. antheraxanthin,NADH:oxygen oxidoreductase, EC 1.14.13.90
   Antheraxanthin + H+ + NADPH + O2 -> H2O + NADP+ + Violaxanthin  (thylakoid Lumen)
   Genes: CRv4_Au5.s2.g8454.t1

12. neoxanthin synthase, EC 5.3.99.9
   Violaxanthin <-> Neoxanthin  (thylakoid Lumen)

13. zeaxanthin,NADH:oxygen oxidoreductase, EC 1.14.13.90
   H+ + NADPH + O2 + Zeaxanthin -> Antheraxanthin + H2O + NADP+  (thylakoid Lumen)
   Genes: CRv4_Au5.s2.g8454.t1

14. beta-carotene ketolase
   beta-Carotene + Reduced ferredoxin + O2 <-> Echinenone + Oxidized ferredoxin + 2 H+ + H2O  (thylakoid Lumen)
   Genes: CRv4_Au5.s14.g5591.t1 and CRv4_Au5.s4.g11573.t1

15. phytoene synthase
   2 Geranylgeranyl diphosphate -> 2 H+ + Phytoene + 2 Diphosphate  (chloroplast)
   Genes: CRv4_Au5.s11.g2516.t1

16. phytoene desaturase (1)
   Phytoene + oxidized plastoquinone <-> Phytofluene + reduced plastoquinone  (chloroplast)
   Genes: CRv4_Au5.s12.g3267.t1

17. phytoene desaturase (2)
   Phytofluene + oxidized plastoquinone <-> reduced plastoquinone + zeta-Carotene  (chloroplast)
   Genes: CRv4_Au5.s12.g3267.t1

18. Neurosporene oxidoreductase
   Neurosporene + O2 + reduced plastoquinone <-> 2 H2O + Lycopene + oxidized plastoquinone  (chloroplast)
   Genes: CRv4_Au5.s7.g13718.t1

19. lycopene cyclase (delta-carotene producing), EC 5.5.1.18
   Lycopene <-> delta-Carotene  (chloroplast)
   Genes: CRv4_Au5.s6.g12748.t1

20. lycopene cyclase (alpha-carotene producing), EC 5.5.1.19
   delta-Carotene <-> alpha-Carotene  (chloroplast)
   Genes: CRv4_Au5.s41.g11880.t1

21. lycopene cyclase (epsilon-carotene producing), EC 5.5.1.18
   delta-Carotene <-> epsilon-Carotene  (chloroplast)
   Genes: CRv4_Au5.s6.g12748.t1

22. lycopene cyclase (gamma-carotene producing), EC 5.5.1.19
   Lycopene <-> gamma-Carotene  (chloroplast)
   Genes: CRv4_Au5.s41.g11880.t1

23. zeta-carotene desaturase
   O2 + reduced plastoquinone + zeta-Carotene <-> 2 H2O + Neurosporene + oxidized plastoquinone  (chloroplast)
   Genes: CRv4_Au5.s7.g13718.t1

Subsystem: Carotenoid biosynthesis